RHEA:45248: butanoate(out) = butanoate(in)

Left side:
- butanoate [butyrate] (outside): CHEBI:17968; formula C4H7O2, charge -1; SMILES CCCC(=O)[O-]
Right side:
- butanoate [butyrate] (inside): CHEBI:17968; formula C4H7O2, charge -1; SMILES CCCC(=O)[O-]
Reaction SMILES (left to right): CCCC(=O)[O-]>>CCCC(=O)[O-]
Status: approved, transport across a membrane, chemically balanced.
Specific form of: a fatty acid(in) = a fatty acid(out) (RHEA:38879)

Literature: PMID:21395585
